Reaction: Octanoyl-CoA + Acceptor <-> trans-Oct-2-enoyl-CoA + Reduced acceptor (SABIO-RK)

Bos taurus: butyryl-CoA dehydrogenase (EC 1.3.8.1), ACADS (Q3ZBF6). Source: Purification and Properties of Acyl Coenzyme A Dehydrogenases from Bovine Liver. Formation of 2-trans,4-cis-decadienoyl Coenzyme A (PMID 6546382).
  Acceptor + Octanoyl-CoA => trans-Oct-2-enoyl-CoA + Reduced acceptor; tissue liver; pH 8, 30 °C; Km(Octanoyl-CoA) 3.2e-05 M, concentration(Octanoyl-CoA) 1e-06 to 0.0001 M, Vmax 4.3e-05 katal g^-1
Bos taurus: medium-chain-acyl-CoA dehydrogenase (EC 1.3.8.7), ACADM (Q3SZB4). Source: Purification and Properties of Acyl Coenzyme A Dehydrogenases from Bovine Liver. Formation of 2-trans,4-cis-decadienoyl Coenzyme A (PMID 6546382).
  Acceptor + Octanoyl-CoA => trans-Oct-2-enoyl-CoA + Reduced acceptor; tissue liver; pH 8, 30 °C; concentration(Octanoyl-CoA) 1e-06 to 0.0001 M, Vmax 1.833e-05 katal g^-1, Km(Octanoyl-CoA) 3.2e-06 M
Bos taurus: medium-chain-acyl-CoA dehydrogenase (EC 1.3.8.7), ACADM (Q3SZB4). Source: Separation, Properties, and regulation of Acyl Coenzyme A dehydrogenase from Bovine Heart and Liver (PMID 7059177).
  Octanoyl-CoA + Acceptor => trans-Oct-2-enoyl-CoA + Reduced acceptor; tissue heart; pH 7.6, 25 °C; concentration(Octanoyl-CoA) 2e-05 M, Km(Octanoyl-CoA) 2e-06 M
Bos taurus: long-chain-acyl-CoA dehydrogenase (EC 1.3.8.8). Source: Purification and Properties of Acyl Coenzyme A Dehydrogenases from Bovine Liver. Formation of 2-trans,4-cis-decadienoyl Coenzyme A (PMID 6546382).
  Acceptor + Octanoyl-CoA => Reduced acceptor + trans-Oct-2-enoyl-CoA; tissue liver; pH 8, 30 °C; Vmax 0.000325 katal g^-1, Km(Octanoyl-CoA) 0.00023 M, concentration(Octanoyl-CoA) 0.0001 to 0.01 M
Bos taurus: long-chain-acyl-CoA dehydrogenase (EC 1.3.8.8), ACADM (Q3SZB4). Source: Separation, Properties, and regulation of Acyl Coenzyme A dehydrogenase from Bovine Heart and Liver (PMID 7059177).
  Acceptor + Octanoyl-CoA => trans-Oct-2-enoyl-CoA + Reduced acceptor; tissue heart; pH 7.6, 25 °C; Km(Octanoyl-CoA) 1.5e-05 M, concentration(Octanoyl-CoA) 2e-05 M
Rattus norvegicus: medium-chain-acyl-CoA dehydrogenase (EC 1.3.8.7), Acadm (P08503). Source: Intrinsic isomerase activity of medium-chain acyl-CoA dehydrogenase (PMID 15850406).
  Acceptor + Octanoyl-CoA => Reduced acceptor + trans-Oct-2-enoyl-CoA; recombinant; pH 7.4; Vmax 7.333e-05 ± 3.333e-06 mol s^-1 g^-1, kcat/Km(Octanoyl-CoA) 1.4e+06 M^-1 s^-1, Km(Octanoyl-CoA) 2.3e-06 ± 4e-07 M, kcat 3.2 ± 0.2 s^-1, concentration(Octanoyl-CoA) 0 to 3.3e-05 M
  Octanoyl-CoA + Acceptor => trans-Oct-2-enoyl-CoA + Reduced acceptor; Km(Octanoyl-CoA) 5.6e-06 ± 2e-07 M, kcat 0.79 ± 0.07 s^-1, concentration(Octanoyl-CoA) 0 to 3.3e-05 M, Vmax 1.833e-05 ± 1.667e-06 mol s^-1 g^-1, kcat/Km(Octanoyl-CoA) 1.4e+05 M^-1 s^-1